Curated chemical-gene interactions, Comparative Toxicogenomics Database
Organism: Homo sapiens

The compound results in increased expression of mRNA:
- MT2A (PMID 9851254)

Interactions in context:
- [CYP3A4 protein results in increased glutathionylation of dauricine] which results in increased chemical synthesis of the compound (PMID 19358519)

Compound: quinone methide (MeSH C068040)
